MNXR155641: Diacylglycerol kinase(18:1(9Z)/18:0)

Reaction: 1,2-Diacyl-sn-glycerol(18:1(9Z)/18:0) + ATP = 1-9-octadecenoyl-2-octadecanoyl-sn-glycerol-3-phosphate + ADP
Not balanced or not checked.
Compounds:
- 1,2-Diacyl-sn-glycerol(18:1(9Z)/18:0) (MNXM1091544; biggM:12dgr1819Z180)
- ATP (MNXM3; chebi:30616), C10H12N5O13P3, charge -4, SMILES NC1=NC=NC2=C1N=CN2[C@@H]1O[C@H](COP(=O)([O-])OP(=O)([O-])OP(=O)([O-])[O-])[C@@H](O)[C@H]1O
- 1-9-octadecenoyl-2-octadecanoyl-sn-glycerol-3-phosphate (MNXM1093554; biggM:pa1819Z180)
- ADP (MNXM40333; chebi:456216), C10H12N5O10P2, charge -3, SMILES NC1=NC=NC2=C1N=CN2[C@@H]1O[C@H](COP(=O)([O-])OP(=O)([O-])[O-])[C@@H](O)[C@H]1O

The same reaction in each source database:
- BiGG DAGK_OLE_STC_c (Diacylglycerol kinase(18:1(9Z)/18:0)): ADP C10H12N5O10P2 + H+ + 1-9-octadecenoyl-2-octadecanoyl-sn-glycerol-3-phosphate = ATP C10H12N5O13P3 + 1,2-Diacyl-sn-glycerol(18:1(9Z)/18:0)
